Propoxyphene napsylate (USAN)
KEGG drug D05632
Also called: Darvon-N (TN)

[Properties]
Formula: C22H29NO2. C10H8O3S. H2O
Exact mass: 565.2498
Mol weight: 565.72

[Efficacy]
Analgesic

[Targets]
OPRM1

[Pathways of the targets]
Neuroactive ligand-receptor interaction (hsa04080)

[Class]
Neuropsychiatric agent
DG01564  Opioid receptor agonist
DG01563  mu-Opioid receptor agonist
Analgesic
DG01984  Opioid analgesics

[Classification]
Anatomical Therapeutic Chemical (ATC) classification > N NERVOUS SYSTEM > N02 ANALGESICS > N02A OPIOIDS > N02AC Diphenylpropylamine derivatives > N02AC04 Dextropropoxyphene
Drug groups > Neuropsychiatric agent > DG01564  Opioid receptor agonist > DG01563  mu-Opioid receptor agonist > DG00818  Dextropropoxyphene
Drug groups > Analgesic > DG01984  Opioid analgesics > DG00818  Dextropropoxyphene
Target-based classification of drugs > G Protein-coupled receptors > Rhodopsin family > Opioid > OPRM1

[Comment]
Component of Darvocet (TN)
ATC code: N02AC04
Chemical structure group: DG00818
Product (DG00818): D00482<US>

[Cross-references]
CAS: 26570-10-5
PubChem: 47207294
LigandBox: D05632
